Pathway figure: Anti-inflammatory and pro-resolving signaling through dimerized FPR2
Paper: Anti-inflammatory signaling through G protein-coupled receptors. Yun-jun Ge, et al. Acta Pharmacol Sin. 2020 Dec;41(12):1531-1538. PMC7921558, F2

Caption: The signaling mechanisms of anti-inflammatory ligands (e.g., Annexin A1), as proposed by Cooray et al. [], are shown. Annexin A1, Ac2–26, or LXA4, but not SAA, can enhance the homodimerization of FPR2 (FPR2/ALX). Receptor dimerization leads to p38 MAPK phosphorylation, which is thought to be mediated by β-arrestins. β-arrestin recruitment is also observed with proinflammatory ligands but to a lesser extent. The signaling is followed by the activation of Hsp27 and the production of the anti-inflammatory cytokine IL-10. When FPR2 and FPR1 form heterodimers, a different signaling pathway leading to JNK activation and cell apoptosis is activated. Based on the work by Gooray and coworkers []. Solid arrows indicate established signaling pathways, while dashed arrows indicate proposed signaling pathways.
